MNXR132024: reaction in the MetaNetX namespace

Reaction: pool = Caspase-3 cleaved-XIAP complex
Not balanced or not checked.

The same reaction in each source database:
- SABIO-RK 13409: Caspase-3 cleaved-XIAP complex = pool
